CIRBP: innate immunity interactions
Curated in InnateDB. Organism: Homo sapiens.

BMI1 physically associates with CIRBP (physical association). coimmunoprecipitation, epithelial cell, prostate gland, PMID 24457600
CIRBP physically associates with LY96 (MD2) (physical association). surface plasmon resonance array, PMID 24097189
CIRBP physically associates with LY96 (MD2) and TLR4 (physical association). surface plasmon resonance array, PMID 24097189
CIRBP physically associates with TLR4 (physical association). surface plasmon resonance array, PMID 24097189
RNF2 (RING1B) physically associates with CIRBP (physical association). coimmunoprecipitation, epithelial cell, prostate gland, PMID 24457600